EC 2.1.1.137: arsenite methyltransferase (BRENDA) (part 1 of 2)
Reaction: S-adenosyl-L-methionine + arsenite = S-adenosyl-L-homocysteine + methylarsonate
Class: Transferases > Transferring one-carbon groups > Methyltransferases
Synonyms: AdoMet:arsenic(III) methyltransferase, arsenic (+3 oxidation state) methyltransferase, arsenic (+3 oxidation state)-methyltransferase, arsenic (+3) methyltransferase, arsenic (III) methyltransferase, arsenic (III) S-adenosylmethionine methyltransferase, arsenic methyltransferase Cyt19, arsenic(III) methyltransferase, arsenite (+3 oxidation state) methyltransferase, arsenite methyltransferase, arsenite S-adenosylmethionine methyltransferase, ArsM, ArsM protein, ArsM7B, As(III) methyltransferase, As(III) S-adenosylmethionine methyltransferase, As(III) SAM methyltransferase, AS3MT, AsIII S-adenosylmethionine methyltransferase, Cyr19, Cyt19, EC 2.1.1.138, hAS3MT, S-adenosyl-L-methionine:arsenic(III) methyltransferase, S-adenosylmethionine dependent arsenic methyltransferase, [As(III)] methyltransferase

Protein in Homo sapiens: studied in [Hayakawa 2005, Walton 2003, Drobna 2006, Wood 2006, Fujihara 2011, Sumi 2011, Song 2010, Song 2011, Ding 2012]; AS3MT (Q9HBK9) [Lin 2002, De Chaudhuri 2008, Fujihara 2008, Fujihara 2007, Li 2014, Sumi 2012, Li 2013, Wang 2012, Wang 2014b, Tokumoto 2014, BRENDA reference 757579]; AS3MT (Q9HBK9) (AS3MT (Q9HBK9): gene arsM) [Thomas 2007]; AS3MT (Q9HBK9), HEMK2 (Q9Y5N5) [Zhang 2015b]
Reaction and mechanism in Homo sapiens: S-adenosyl-L-methionine + arsenite = S-adenosyl-L-homocysteine + methylarsonate (reaction modelling, overview) [Thomas 2007]
Natural substrates and products in Homo sapiens: S-adenosyl-L-methionine + arsenite -> S-adenosyl-L-homocysteine + methylarsonate (hAS3MT is the key enzyme in the pathway for methylation of iAs in human hepatic cells) [Drobna 2006]; enzyme evolutionary analysis [Thomas 2007]; S-adenosyl-L-methionine + arsenite -> S-adenosyl-L-homocysteine + methylarsonate (AS3MT may contribute to variation in arsenic metabolism and, perhaps, arsenic-dependent carcinogenesis in humans) [Wood 2006]; As3MT methylates inorganic arsenic and its metabolites [De Chaudhuri 2008]; S-adenosyl-L-methionine + arsenite -> S-adenosyl-L-homocysteine + methylarsonate (As3MT enzyme is indispensable for conversion of the arsenic metabolites to their corresponding methylated products, metabolism of arsenic proceeds through sequential reduction and oxidative methylation involving several enzymes including the arsenic (+3) methyltransferase, overview) [De Chaudhuri 2008]; genetic susceptibility to arsenic toxicity in Asian is different from Africans and Caucasians, overview [Fujihara 2008]; S-adenosyl-L-methionine + arsenite -> S-adenosyl-L-homocysteine + methylarsonate [Fujihara 2007, Li 2014, Sumi 2012, Li 2013, Wang 2012, Wang 2014b, Tokumoto 2014]; S-adenosyl-L-methionine + methylarsonite -> S-adenosyl-L-homocysteine + dimethylarsinate [Sumi 2012, Li 2013, Wang 2012, Tokumoto 2014]
Substrates and products in Homo sapiens: monomethylarsonous acid is not methylated [Hayakawa 2005]; S-adenosyl-L-methionine + arsenite -> S-adenosyl-L-homocysteine + methylarsonate [Hayakawa 2005, Walton 2003, Drobna 2006, Thomas 2007, Wood 2006, De Chaudhuri 2008, Fujihara 2011, Song 2011]; S-adenosyl-L-methionine + methylarsonite -> S-adenosyl-L-homocysteine + dimethylarsinate [Hayakawa 2005, Walton 2003]; S-adenosyl-L-methionine + arsenite -> S-adenosyl-L-homocysteine + monomethylarsonate + dimethylarsinic acid [Sumi 2011]; S-adenosyl-L-methionine + arsenite -> S-adenosyl-L-homocysteine + monomethylarsonate + dimethylarsinic acid (maximal conversion of arsenite to monomethylarsonate occurs at about 0.1 mM arsenite. Higher substrate concentrations inhibit monomethylarsonate yields. The production of dimethylarsinic acid increases as arsenite concentration increases from 0.0005 to 0.0083 mM, and then quickly decreases to zero) [Song 2010]; S-adenosyl-L-methionine + arsenite -> S-adenosyl-L-homocysteine + methylarsonate + dimethylarsinous acid + dimethylarsinic acid [Ding 2012]; S-adenosyl-L-methionine + methylarsonate -> S-adenosyl-L-homocysteine + dimethylarsinous acid + dimethylarsinic acid [Ding 2012]; the enzyme does not methylate selenium and tellurium [Tokumoto 2014]; S-adenosyl-L-methionine + methylarsonate -> S-adenosyl-L-homocysteine + dimethylarsinous acid [Zhang 2015b]
Cofactors in Homo sapiens: S-adenosyl-L-methionine [Thomas 2007, De Chaudhuri 2008, Fujihara 2007]
Activators (+) in Homo sapiens: GSH (nonenzymatic generation of arsenic triglutathione from arsenite when GSH is present at concentrations 2 mM or higher. Methylation of arsenic is catalyzed by Cyt19 only when arsenic triglutathione is present in the reaction mixture) [Hayakawa 2005]; dimethylselenoxide (weak activator of recombinant As(III)-methyltransferase, weak inhibitor of arsenite methylation in hepatocytes) [Walton 2003]; trimethyl-selenonium iodide (weak activator of recombinant As(III)-methyltransferase, weak inhibitor of arsenite methylation in hepatocytes) [Walton 2003]; GSH (addition of GSH stimulates the overall rate for As methylation, but inhibits formation of trimethylarsenite) [Thomas 2007]; thioredoxin (dependent on, activates formation of methyl arsenic, dimethyl arsenic, and trimethyl arsenic) [Thomas 2007]; glutathione (GSH should combine with the enzyme after the methylation to reduce the disulfide bond formed during the catalytic cycle to resume the active form of the enzyme) [Song 2010]; glutathione (1 mM GSH decreases Km and increases Vmax estimates for arsenite and methylarsonous acid) [Ding 2012]
Inhibitors (-) in Homo sapiens: dimethylselenoxide (weak activator of recombinant As(III)-methyltransferase, weak inhibitor of arsenite methylation in hepatocytes) [Walton 2003]; methylselenic acid [Walton 2003]; Sodium selenite [Walton 2003]; trimethyl-selenonium iodide (weak activator of recombinant As(III)-methyltransferase, weak inhibitor of arsenite methylation in hepatocytes) [Walton 2003]; GSH (addition of GSH stimulates the overall rate for As methylation, but inhibits formation of trimethylarsenite) [Thomas 2007]; glutathione (addition of 20 mM GSH sharply inhibits methylation) [Ding 2012]
KM in Homo sapiens: 0.0031 mM for S-adenosyl-L-methionine (37°C, pH 8.0, Trp173 allozyme) [Wood 2006]; 0.0045 mM for arsenite (37°C, pH 8.0, Thr287 allozyme) [Wood 2006]; 0.0046 mM for S-adenosyl-L-methionine (37°C, pH 8.0, wild-type enzyme) [Wood 2006]; 0.0089 mM for arsenite (37°C, pH 8.0, Trp173 allozyme) [Wood 2006]; 0.011 mM for S-adenosyl-L-methionine (37°C, pH 8.0, Thr287 allozyme) [Wood 2006]; 0.0118 mM for arsenite (37°C, pH 8.0, wild-type enzyme) [Wood 2006]; 0.0016 mM for arsenite (mutant enzyme C334S, in PBS (25 mM, pH 7.0), at 37°C) [Song 2011]; 0.00188 mM for arsenite (mutant enzyme C271S, in PBS (25 mM, pH 7.0), at 37°C) [Song 2011]; 0.00232 mM for arsenite (mutant enzyme C360S, in PBS (25 mM, pH 7.0), at 37°C) [Song 2011]; 0.0032 mM for arsenite (wild type enzyme, in PBS (25 mM, pH 7.0), at 37°C) [Song 2011]; 0.0185 mM for arsenite (mutant enzyme C375S, in PBS (25 mM, pH 7.0), at 37°C) [Song 2011]; 0.0478 mM for S-adenosyl-L-methionine (wild type enzyme, in PBS (25 mM, pH 7.0), at 37°C) [Song 2011]; 0.049 mM for S-adenosyl-L-methionine (mutant enzyme C375S, in PBS (25 mM, pH 7.0), at 37°C) [Song 2011]; 0.0495 mM for S-adenosyl-L-methionine (mutant enzyme C360S, in PBS (25 mM, pH 7.0), at 37°C) [Song 2011]; 0.0503 mM for S-adenosyl-L-methionine (mutant enzyme C334S, in PBS (25 mM, pH 7.0), at 37°C) [Song 2011]; 0.0512 mM for S-adenosyl-L-methionine (mutant enzyme C271S, in PBS (25 mM, pH 7.0), at 37°C) [Song 2011]; 0.0007 mM for methylarsonate (wild type enzyme, in the presence of 1 mM glutathione, in 100 mM Tris-HCl buffer (pH 7.4), at 25°C) [Ding 2012]; 0.0009 mM for methylarsonate (mutant enzyme M287T, in the presence of 1 mM glutathione, in 100 mM Tris-HCl buffer (pH 7.4), at 25°C) [Ding 2012]; 0.0015 mM for methylarsonate (wild type enzyme, in 100 mM Tris-HCl buffer (pH 7.4), at 25°C) [Ding 2012]; 0.0016 mM for arsenite (mutant enzyme M287T, in the presence of 1 mM glutathione, in 100 mM Tris-HCl buffer (pH 7.4), at 37°C) [Ding 2012]; 0.0016 mM for arsenite (wild type enzyme, in the presence of 1 mM glutathione, in 100 mM Tris-HCl buffer (pH 7.4), at 37°C) [Ding 2012]; 0.002 mM for arsenite (mutant enzyme M287T, in 100 mM Tris-HCl buffer (pH 7.4), at 37°C) [Ding 2012]; 0.003 mM for methylarsonate (mutant enzyme M287T, in 100 mM Tris-HCl buffer (pH 7.4), at 25°C) [Ding 2012]; 0.0041 mM for arsenite (wild type enzyme, in 100 mM Tris-HCl buffer (pH 7.4), at 37°C) [Ding 2012]; 0.0012 mM for arsenite (mutant enzyme G134A, at pH 7.0 and 37°C) [Li 2014]
KM in Homo sapiens: 0.0018 mM for arsenite (mutant enzyme R83A, at pH 7.0 and 37°C) [Li 2014]; 0.0022 mM for arsenite (mutant enzyme V157A, at pH 7.0 and 37°C) [Li 2014]; 0.0026 mM for arsenite (mutant enzyme R57A, at pH 7.0 and 37°C) [Li 2014]; 0.0027 mM for arsenite (mutant enzyme S81A, at pH 7.0 and 37°C) [Li 2014]; 0.0032 mM for arsenite (wild type enzyme, at pH 7.0 and 37°C) [Li 2014, Li 2013]; 0.0032 mM for arsenite (mutant enzyme V161A, at pH 7.0 and 37°C) [Li 2014]; 0.007 mM for arsenite (mutant enzyme T104A, at pH 7.0 and 37°C) [Li 2014]; 0.007 mM for arsenite (mutant enzyme Y135A, at pH 7.0 and 37°C) [Li 2014]; 0.0076 mM for arsenite (mutant enzyme Y58A, at pH 7.0 and 37°C) [Li 2014]; 0.0087 mM for arsenite (mutant enzyme G82A, at pH 7.0 and 37°C) [Li 2014]; 0.0096 mM for arsenite (mutant enzyme L77A, at pH 7.0 and 37°C) [Li 2014]; 0.0044 mM for arsenite (mutant enzyme D150N, at pH 7.0 and 37°C) [Li 2013]
Function in Homo sapiens: physiological function (the enzyme plays an important role in the detoxification of arsenicals) [Sumi 2011]; metabolism (key enzyme in the pathway for methylation of arsenicals) [Ding 2012]; physiological function (N6AMT1 converts monomethylarsonous acid(III) into the less toxic dimethylarsonic acid (V). The effects of N6AMT1 in arsenic metabolism are relatively minor and limited when compared with the action of As3MT) [Zhang 2015b]
Localisation in Homo sapiens: cytosol [Thomas 2007]
Source tissue in Homo sapiens: hepatocyte [Walton 2003]; Hep-G2 cell (mRNA is detected after 35 or 45 cycles of amplification) [Lin 2002]; not detected in UROtsa cells, an immortalized cell line derived from normal human urothelium, after 45 cycles of amplification [Lin 2002]; Hep-G2 cell (in a stable clonal HepG2/A cell line, AS3MT mRNA and protein levels are reduced by 83 and 88%, respectively. The capacity to methylate inorganic arsenic decreases by 70%) [Drobna 2006]; hepatocyte (primary) [Thomas 2007]; liver [Thomas 2007]; A-549 cell [Sumi 2011, Sumi 2012]; HEK-293 cell [Sumi 2011, Sumi 2012]; Hep-G2 cell [Sumi 2011, Sumi 2012, Tokumoto 2014]; HL-60 cell [Sumi 2011, Sumi 2012]; K-562 cell [Sumi 2011, Sumi 2012]; kidney (moderate expression) [Zhang 2015b]; kidney (weak expression) [Zhang 2015b]; liver (strong expression) [Zhang 2015b]; liver (weak to moderate expression) [Zhang 2015b]; the As3MT protein level is lower in cancer tissues in comparison to normal tissues [Zhang 2015b]; the level of N6AMT1 protein in most cancer tissues is comparable to the levels in normal tissues [Zhang 2015b]; prostate gland (moderate expression) [Zhang 2015b]; prostate gland (weak expression) [Zhang 2015b]
Variants in Homo sapiens: M287T (naturally occuring mutant) [De Chaudhuri 2008]; M287T (a naturally occurring T/C polymorphism in AS3MT among Japanese, Koreans, Chinese, Mongolians, Uygurs, Tibetans, Tamangs, Tamils, Sinhalese, Turks, Ovambos, Ghanaians, and Xhosas. Xhosas have the highest 287T frequency) [Fujihara 2008]; M287T (genotype distribution and allele frequencies of M287T in Ovambo, Turkish, Mongolian, Korean, and Japanese populations , the mutation frequencies in Asian populations are relatively lower than those of African and Caucasian populations, the frequencies of mutation in the Mongolian, Korean, and Japanese populations, overview) [Fujihara 2007]; M287T (the mutation is associated with an increased percentage of monomethylated arsenic in urine) [Fujihara 2011]; an exon-4 and -5 skipping (DELTA4,5) truncated mutant form does not convert arsenite to monomethylarsonate or dimethylarsinic acid [Sumi 2011]; C271S (the mutation does not affect the activity and structure of the enzyme) [Song 2011]; C334S (the mutation decreases the enzymatic turnover and changes the conformation of the enzyme) [Song 2011]; C360S (the mutation decreases the enzymatic turnover and changes the conformation of the enzyme) [Song 2011]; C375S (the mutation does not affect the activity and structure of the enzyme) [Song 2011]; C72S (the mutant is completely inactive) [Song 2011]; M287T (in the absence of glutathione, the mutant shows decreased Vmax and Km for arsenite and increased Vmax and Km for methylarsonate compared to the wild type enzyme) [Ding 2012]; G134A (the mutants activity is seriously impaired compared with that of wild type) [Li 2014]; G60A (inactive) [Li 2014]; G80A (inactive) [Li 2014]; G82A (the mutants activity is seriously impaired compared with that of wild type) [Li 2014]; I101A (inactive) [Li 2014]; L160A (inactive) [Li 2014]; L77A (the mutants activity is seriously impaired compared with that of wild type) [Li 2014]; N155A (inactive) [Li 2014]; R57A (the mutant's activity is seriously impaired compared with that of wild type) [Li 2014]; R83A (the mutants activity is seriously impaired compared with that of wild type) [Li 2014]; S81A (the mutants activity is seriously impaired compared with that of wild type) [Li 2014]; T104A (the mutants activity is seriously impaired compared with that of wild type) [Li 2014]; V157A (the mutants activity is seriously impaired compared with that of wild type) [Li 2014]; V161A (the mutants activity is seriously impaired compared with that of wild type) [Li 2014]
Variants in Homo sapiens: Y135A (the mutants activity is seriously impaired compared with that of wild type) [Li 2014]; Y58A (the mutants activity is seriously impaired compared with that of wild type) [Li 2014]; M287T (the substitution results in an increase in the capacity of the first step of methylation, leading to an increase in the percentage of urinary methylarsonate, but not the second step of methylation) [Sumi 2012]; D102N (inactive) [Li 2013]; D102P (inactive) [Li 2013]; D150N (the mutant shows reduced activity compared to the wild type enzyme) [Li 2013]; D150P (inactive) [Li 2013]; D76N (inactive) [Li 2013]; D76P (inactive) [Li 2013]; D84N (inactive) [Li 2013]; D84P (inactive) [Li 2013]; C250S (the mutation favors S-adenosyl-L-methionine binding to the enzyme) [Wang 2014b]
Subunits in Homo sapiens: x * 31100, truncated exon-4 and -5 skipping (DELTA4,5) mutant form, calculated from amino acid sequence [Sumi 2011]; x * 41700, full-lenth wild type form, calculated from amino acid sequence [Sumi 2011]; x * 41700, calculated from amino acid sequence [Sumi 2012]
Molecular weight in Homo sapiens: 31100 Da (x * 31100, truncated exon-4 and -5 skipping (DELTA4,5) mutant form, calculated from amino acid sequence) [Sumi 2011]; 41700 Da (x * 41700, full-lenth wild type form, calculated from amino acid sequence) [Sumi 2011]; 41700 Da (x * 41700, calculated from amino acid sequence) [Sumi 2012]
pH optimum in Homo sapiens: 7-7.4 (assay at) [Thomas 2007]; 8.5 [Song 2010]
pH range in Homo sapiens: 7-10 [Song 2010]
Temperature optimum in Homo sapiens: 37 °C (assay at) [Thomas 2007]
Thermal stability in Homo sapiens: 45 °C (the wild type enzyme exhibits about 40% residual activity after 120 min at 45°C) [Song 2011]
Cloning in Homo sapiens: gene arsM, DNA and amino acid sequence determination and analysis, sequence comparisons, phylogenetic analysis, genotype-phenotype correlations for arsenic methylation and AS3MT, recombinant expression [Thomas 2007]; after expression in COS-1 cells and correction for transfection efficiency, the Trp173 allozyme displays 31%, Thr287 350%, Ile306 4.8%, and Thr287/Ile306 6.2% of the activity of the wild type allozyme, with 20, 190, 4.4, and 7.9% of the level of wild-type immunoreactive protein, respectively [Wood 2006]; genotyping [De Chaudhuri 2008, Fujihara 2008]; DNA and amino acid sequence determination and analysis, genotyping with method development and optimization, overview [Fujihara 2007]; expressed in Escherichia coli BL21(DE3)pLysS cells [Sumi 2011, Ding 2012]; expressed in Escherichia coli BL21 (DE3) pLysS cells [Song 2011, Li 2013]; expressed in Escherichia coli BL21(DE3) pLysS cells [Wang 2014b]; expressed in Escherichia coli DH10B cells [Tokumoto 2014]; expression in UROtsa cell [Zhang 2015b]
Purification in Homo sapiens: Ni Sepharose column chromatography, gel filtration [Sumi 2011]; Ni-NTA agarose column chromatography [Ding 2012, Wang 2014b]; nickel affinity His GraviTrap column chromatography [Tokumoto 2014]
Application in Homo sapiens: medicine (the proliferation of NB4 cells is significantly inhibited in a transwell system cocultured with AS3MT-transfected HepG2 cells after exposure to arsenite. The therapeutic efficacy of As2O3 (i.e., iAsIII) in acute promyelocytic leukemia patients is probably associated with the production of methylated arsenic metabolites by AS3MT) [BRENDA reference 757579]
Names used in Homo sapiens: arsenic methyltransferase Cyt19 [Hayakawa 2005]; Cyt19 [Hayakawa 2005]; S-adenosyl-L-methionine:arsenic(III) methyltransferase [Lin 2002]; arsenic (+3 oxidation state) methyltransferase [Drobna 2006, Thomas 2007, Fujihara 2008, Fujihara 2007, Fujihara 2011, Sumi 2011, Song 2011, Ding 2012, Sumi 2012, Wang 2012, Tokumoto 2014]; hAS3MT [Drobna 2006]; ArsM protein [Thomas 2007]; AS3MT [Thomas 2007, Wood 2006, De Chaudhuri 2008, Fujihara 2008, Fujihara 2007, Fujihara 2011, Sumi 2011, Song 2010, Song 2011, Ding 2012, Li 2014, Sumi 2012, Li 2013, Wang 2012, Wang 2014b, Tokumoto 2014, BRENDA reference 757579, Zhang 2015b]; arsenic (+3) methyltransferase [De Chaudhuri 2008, Song 2010]; arsenic (III) methyltransferase [Li 2014, Wang 2014b]; arsenite (+3 oxidation state) methyltransferase [Sumi 2012]; arsenic(III) methyltransferase [Li 2013]; N6AMT1 [Zhang 2015b]

Protein in Rattus norvegicus: studied in [Walton 2003, Drobna 2005]; As3mt (Q8VHT6) [Waters 2004, Lin 2002]; As3mt (Q8VHT6) (As3mt (Q8VHT6): adult male Fischer 344 rats, gene arsM) [Thomas 2007]
Reaction and mechanism in Rattus norvegicus: S-adenosyl-L-methionine + arsenite = S-adenosyl-L-homocysteine + methylarsonate (reaction modelling, overview) [Thomas 2007]
Natural substrates and products in Rattus norvegicus: enzyme evolutionary analysis [Thomas 2007]
Substrates and products in Rattus norvegicus: S-adenosyl-L-methionine + arsenite -> S-adenosyl-L-homocysteine + methylarsonate [Walton 2003, Waters 2004, Lin 2002, Thomas 2007]; S-adenosyl-L-methionine + methylarsonite -> S-adenosyl-L-homocysteine + dimethylarsinate [Walton 2003, Waters 2004, Lin 2002]
Cofactors in Rattus norvegicus: S-adenosyl-L-methionine [Thomas 2007]
Activators (+) in Rattus norvegicus: dimethylselenoxide (weak activator of recombinant As(III)-methyltransferase, weak inhibitor of arsenite methylation in hepatocytes) [Walton 2003]; trimethylselenonium iodide (weak activator of recombinant As(III)-methyltransferase, weak inhibitor of arsenite methylation in hepatocytes) [Walton 2003]; GSH (stimulatory effect on the rate of methylarsonate and dimethylarsinate production from arsenite is concentration-dependent, suppression of formation of trimethylarsine oxide) [Waters 2004]; GSH (addition of GSH stimulates the overall rate for As methylation, but inhibits formation of trimethylarsenite) [Thomas 2007]; thioredoxin (activates formation of methyl arsenic, dimethyl arsenic, and trimethyl arsenic) [Thomas 2007]
Inhibitors (-) in Rattus norvegicus: dimethylselenoxide (weak activator of recombinant As(III)-methyltransferase, weak inhibitor of arsenite methylation in hepatocytes) [Walton 2003]; methylselenic acid [Walton 2003]; Sodium selenite [Walton 2003]; trimethylselenonium iodide (weak activator of recombinant As(III)-methyltransferase, weak inhibitor of arsenite methylation in hepatocytes) [Walton 2003]; GSH (suppression of formation of trimethylarsine oxide, stimulatory effect on the rate of methylarsonate and dimethylarsinate production from arsenite is concentration-dependent) [Waters 2004]; GSH (addition of GSH stimulates the overall rate for As methylation, but inhibits formation of trimethylarsenite) [Thomas 2007]
Ki in Rattus norvegicus: 0.0014 mM for Sodium selenite [Walton 2003]; 0.0194 mM for methylselenic acid [Walton 2003]
Specific activity in Rattus norvegicus: 0.00149 µmol/min/mg [Lin 2002]
Localisation in Rattus norvegicus: cytosol [Lin 2002, Thomas 2007]
Source tissue in Rattus norvegicus: hepatocyte [Walton 2003]; adrenal gland [Lin 2002]; brain [Lin 2002]; heart [Lin 2002]; kidney [Lin 2002]; liver [Lin 2002, Thomas 2007, Drobna 2005]; lung [Lin 2002]; urinary bladder [Lin 2002]
Subunits in Rattus norvegicus: x * 42000, SDS-PAGE [Thomas 2007]
Molecular weight in Rattus norvegicus: 42000 Da (x * 42000, SDS-PAGE) [Thomas 2007]
pH optimum in Rattus norvegicus: 9.5 [Lin 2002]; 7 (assay at) [Thomas 2007]
pH range in Rattus norvegicus: 7.5-11 (pH 7.5: about 40% of maximal activity, pH 11: about 35% of maximal activity) [Lin 2002]
Temperature optimum in Rattus norvegicus: 37 °C (assay at) [Thomas 2007]
Cloning in Rattus norvegicus: expression of rat AS3MT in a simian virus 40 (SV40)-transformed human urothelial cell line confers the capacity to methylate inorganic arsenic on cells that otherwise do not express AS3MT and that have a null phenotype for iAs methylation [Thomas 2007]; gene arsM, DNA and amino acid sequence determination and analysis, sequence comparisons, phylogenetic analysis, genotype-phenotype correlations for arsenic methylation and AS3MT [Thomas 2007]; creation of a clonal human UROtsa cell line (UROtsa/F35) that expresses rat AS3MT and, unlike the parent UROtsa cell line, methylates inorganic arsenite and methylarsenite [Drobna 2005]
Purification in Rattus norvegicus: native enzyme several thousandfold using pH-dependent fractionation, chromatofocusing, and S-adenosylhomocysteine-affinity chromatography, the purification of AS3MT from liver cytosol is dependent on the presence of 1 mM dithiothreitol and 5 mM GSH [Thomas 2007]
Names used in Rattus norvegicus: arsenic (+3 oxidation state) methyltransferase [Waters 2004, Thomas 2007]; AS3MT [Waters 2004, Thomas 2007, Drobna 2005]; AdoMet:arsenic(III) methyltransferase [Lin 2002]; Cyr19 [Lin 2002]; S-adenosyl-L-methionine:arsenic(III) methyltransferase [Lin 2002]; ArsM protein [Thomas 2007]; arsenic (+3 oxidation state)-methyltransferase [Drobna 2005]

Protein in Mus musculus: male B6C3F1 mouse [Healey 1998]; gene arsM [Thomas 2007]; As3mt (Q91WU5) [John 2008]
Reaction and mechanism in Mus musculus: S-adenosyl-L-methionine + arsenite = S-adenosyl-L-homocysteine + methylarsonate (reaction modelling, overview) [Thomas 2007]; S-adenosyl-L-methionine + arsenite = S-adenosyl-L-homocysteine + methylarsonate (reaction mechanism, overview) [John 2008]
Natural substrates and products in Mus musculus: S-adenosyl-L-methionine + arsenite -> S-adenosyl-L-homocysteine + methylarsonate [Healey 1998, John 2008]; enzyme evolutionary analysis [Thomas 2007]
Substrates and products in Mus musculus: S-adenosyl-L-methionine + arsenite -> S-adenosyl-L-homocysteine + methylarsonate [Thomas 2007]
Cofactors in Mus musculus: S-adenosyl-L-methionine [Healey 1998, Thomas 2007, John 2008]
Specific activity in Mus musculus: 0.00000000367 µmol/min/mg (lung) [Healey 1998]; 0.00000000667 µmol/min/mg (liver) [Healey 1998]; 0.0000000117 µmol/min/mg (kidney) [Healey 1998]; 0.0000000241 µmol/min/mg (testis) [Healey 1998]
Localisation in Mus musculus: cytosol [Healey 1998]
Source tissue in Mus musculus: kidney [Healey 1998, John 2008]; liver [Healey 1998, John 2008]; lung [Healey 1998, John 2008]; testis [Healey 1998, John 2008]; N1E-115 cell [John 2008]; neuroblastoma cell [John 2008]
Subunits in Mus musculus: peptide mapping [John 2008]
pH optimum in Mus musculus: 8 [Healey 1998]
Cloning in Mus musculus: gene arsM, DNA and amino acid sequence determination and analysis, sequence comparisons, phylogenetic analysis, genotype-phenotype correlations for arsenic methylation and AS3MT [Thomas 2007]; DNA and amino acid sequence determination and analysis [John 2008]
Names used in Mus musculus: arsenic (+3 oxidation state) methyltransferase [Thomas 2007]; ArsM protein [Thomas 2007]; AS3MT [Thomas 2007, John 2008]; arsenite (+3 oxidation state) methyltransferase [John 2008]

References:
[Healey 1998] Healey, S.M.; Casarez, E.A.; Ayalo-Fierro, F.; Aposhian, H.V. Enzymatic methylation of arsenic compoundes. Arsenite methyltransferase activity in tissues of mice (1998), Toxicol. Appl. Pharmacol., 148, 65-70.
[Hayakawa 2005] Hayakawa, T.; Kobayashi, Y.; Cui, X.; Hirano, S. A new metabolic pathway of arsenite: arsenic-glutathione complexes are substrates for human arsenic methyltransferase Cyt19 (2005), Arch. Toxicol., 79, 183-191.
[Walton 2003] Walton, F.S.; Waters, S.B.; Jolley, S.L.; LeCluyse, E.L.; Thomas, D.J.; Styblo, M. Selenium compounds modulate the activity of recombinant rat AsIII-methyltransferase and the methylation of arsenite by rat and human hepatocytes (2003), Chem. Res. Toxicol., 16, 261-265.
[Waters 2004] Waters, S.B.; Devesa, V.; Fricke, M.W.; Creed, J.T.; Styblo, M.; Thomas, D.J. Glutathione modulates recombinant rat arsenic (+3 oxidation state) methyltransferase-catalyzed formation of trimethylarsine oxide and trimethylarsine (2004), Chem. Res. Toxicol., 17, 1621-1629.
[Lin 2002] Lin, S.; Shi, Q.; Nix, F.B.; Styblo, M.; Beck, M.A.; Herbin-Davis, K.M.; Hall, L.L.; Simeonsson, J.B.; Thomas, D.J. A novel S-adenosyl-L-methionine:arsenic(III) methyltransferase from rat liver cytosol (2002), J. Biol. Chem., 277, 10795-10803.
[Drobna 2006] Drobna, Z.; Xing, W.; Thomas, D.J.; Styblo, M. shRNA silencing of AS3MT expression minimizes arsenic methylation capacity of HepG2 cells (2006), Chem. Res. Toxicol., 19, 894-898.
[Thomas 2007] Thomas, D.J.; Li, J.; Waters, S.B.; Xing, W.; Adair, B.M.; Drobna, Z.; Devesa, V.; Styblo, M. Arsenic (+3 oxidation state) methyltransferase and the methylation of arsenicals (2007), Exp. Biol. Med., 232, 3-13.
[Wood 2006] Wood, T.C.; Salavagionne, O.E.; Mukherjee, B.; Wang, L.; Klumpp, A.F.; Thomae, B.A.; Eckloff, B.W.; Schaid, D.J.; Wieben, E.D.; Weinshilboum, R.M. Human arsenic methyltransferase (AS3MT) pharmacogenetics: gene resequencing and functional genomics studies (2006), J. Biol. Chem., 281, 7364-7373.
[Drobna 2005] Drobna, Z.; Waters, S.B.; Devesa, V.; Harmon, A.W.; Thomas, D.J.; Styblo, M. Metabolism and toxicity of arsenic in human urothelial cells expressing rat arsenic (+3 oxidation state)-methyltransferase (2005), Toxicol. Appl. Pharmacol., 207, 147-159.
[John 2008] John, J.P.; Oh, J.E.; Pollak, A.; Lubec, G. Identification and characterisation of arsenite (+3 oxidation state) methyltransferase (AS3MT) in mouse neuroblastoma cell line N1E-115 (2008), Amino Acids, 35, 355-358.
[De Chaudhuri 2008] De Chaudhuri, S.; Ghosh, P.; Sarma, N.; Majumdar, P.; Sau, T.J.; Basu, S.; Roychoudhury, S.; Ray, K.; Giri, A.K. Genetic variants associated with arsenic susceptibility: study of purine nucleoside phosphorylase, arsenic (+3) methyltransferase, and glutathione s-transferase omega genes (2008), Environ. Health Perspect., 116, 501-505.
[Fujihara 2008] Fujihara, J.; Soejima, M.; Koda, Y.; Kunito, T.; Takeshita, H. Asian specific low mutation frequencies of the M287T polymorphism in the human arsenic (+3 oxidation state) methyltransferase (AS3MT) gene (2008), Mutat. Res., 654, 158-161.
[Fujihara 2007] Fujihara, J.; Kunito, T.; Agusa, T.; Yasuda, T.; Iida, R.; Fujii, Y.; Takeshita, H. Population differences in the human arsenic (+3 oxidation state) methyltransferase (AS3MT) gene polymorphism detected by using genotyping method (2007), Toxicol. Appl. Pharmacol., 225, 251-254.
[Fujihara 2011] Fujihara, J.; Yasuda, T.; Kato, H.; Yuasa, I.; Panduro, A.; Kunito, T.; Takeshita, H. Genetic variants associated with arsenic metabolism within human arsenic (+3 oxidation state) methyltransferase show wide variation across multiple populations (2011), Arch. Toxicol., 85, 119-125.
[Sumi 2011] Sumi, D.; Fukushima, K.; Miyataka, H.; Himeno, S. Alternative splicing variants of human arsenic (+3 oxidation state) methyltransferase (2011), Biochem. Biophys. Res. Commun., 415, 48-53.
[Song 2010] Song, X.; Geng, Z.; Li, X.; Hu, X.; Bian, N.; Zhang, X.; Wang, Z. New insights into the mechanism of arsenite methylation with the recombinant human arsenic (+3) methyltransferase (hAS3MT) (2010), Biochimie, 92, 1397-1406.
[Song 2011] Song, X.; Geng, Z.; Li, X.; Zhao, Q.; Hu, X.; Zhang, X.; Wang, Z. Functional and structural evaluation of cysteine residues in the human arsenic (+3 oxidation state) methyltransferase (hAS3MT) (2011), Biochimie, 93, 369-375.
[Ding 2012] Ding, L.; Saunders, R.J.; Drobna, Z.; Walton, F.S.; Xun, P.; Thomas, D.J.; Styblo, M. Methylation of arsenic by recombinant human wild-type arsenic (+3 oxidation state) methyltransferase and its methionine 287 threonine (M287T) polymorph: Role of glutathione (2012), Toxicol. Appl. Pharmacol., 264, 121-130.
[Li 2014] Li, X.; Geng, Z.; Chang, J.; Song, X.; Wang, Z. Mutational analysis of residues in human arsenic (III) methyltransferase (hAS3MT) belonging to 5 A around S-adenosylmethionine (SAM) (2014), Biochimie, 107 Pt B, 396-405.
[Sumi 2012] Sumi, D.; Himeno, S. Role of arsenic (+3 oxidation state) methyltransferase in arsenic metabolism and toxicity (2012), Biol. Pharm. Bull., 35, 1870-1875.
[Li 2013] Li, X.; Geng, Z.; Wang, S.; Song, X.; Hu, X.; Wang, Z. Functional evaluation of Asp76, 84, 102 and 150 in human arsenic(III) methyltransferase (hAS3MT) interacting with S-adenosylmethionine (2013), FEBS Lett., 587, 2232-2240.
[Wang 2012] Wang, S.; Li, X.; Song, X.; Geng, Z.; Hu, X.; Wang, Z. Rapid equilibrium kinetic analysis of arsenite methylation catalyzed by recombinant human arsenic (+3 oxidation state) methyltransferase (hAS3MT) (2012), J. Biol. Chem., 287, 38790-38799.
[Wang 2014b] Wang, S.; Geng, Z.; Shi, N.; Li, X.; Wang, Z. The functions of crucial cysteine residues in the arsenite methylation catalyzed by recombinant human arsenic (III) methyltransferase (2014), PLoS ONE, 9, e110924.
[Tokumoto 2014] Tokumoto, M.; Kutsukake, N.; Yamanishi, E.; Katsuta, D.; Anan, Y.; Ogra, Y. Arsenic (+3 oxidation state) methyltransferase is a specific but replaceable factor against arsenic toxicity (2014), Toxicol. Rep., 1, 589-595.
[BRENDA reference 757579] BRENDA reference 757579 
[Zhang 2015b] Zhang, H.; Ge, Y.; He, P.; Chen, X.; Carina, A.; Qiu, Y.; Aga, D.S.; Ren, X. Interactive effects of N6AMT1 and As3MT in arsenic biomethylation (2015), Toxicol. Sci., 146, 354-362 .